H2AC14: pathway-derived functional interactions
Reactome functional interaction network. Organism: Homo sapiens.

- H2AC14 is acted on by [expression control] SMARCA4.